A KEGG ortholog group

The ortholog described above: MIF4G domain-containing protein
KEGG ortholog K27834
Symbol: MIF4GD, SLIP1, CTIF

Genes in model organisms:
Homo sapiens (human): MIF4GD, CTIF
Mus musculus (house mouse): Mif4gd
Drosophila melanogaster (fruit fly): CG13124
